Operon: ssuEADCB
Species: Escherichia coli K-12 MG1655
Database: RegulonDB 14.5
Location: 993277-997512, reverse strand
Promoter sequences: the transcription start is the capital letter

Genes in order:
1. ssuE (b0937): NADPH-dependent FMN reductase
2. ssuA (b0936): aliphatic sulfonate ABC transporter periplasmic binding protein
3. ssuD (b0935): FMNH2-dependent alkanesulfonate monooxygenase
4. ssuC (b0934): aliphatic sulfonate ABC transporter membrane subunit
5. ssuB (b0933): aliphatic sulfonate ABC transporter ATP binding subunit

Transcription units:
- ssuE, ssuA, ssuD, ssuC, ssuB, from promoter ssuEp (sigma70), start -51 from ssuE, sequence cagaaaaagatacacaaaatttatatttggaattttcttgtctctccgacagactgaccgAattgttatcaatgttaacaa; activated by IHF, Cbl, FNR; repressed by IHF, CysB-O-acetyl-L-serine, Cra. Weak evidence, PMID 10506196.
